TNFSF8 (tumor necrosis factor (ligand) superfamily, member 8)
Signalling relations curated in SPIKE. Organism: Homo sapiens.

- Upstream: CREB1 activates (+) TNFSF8 by transcription regulation. CREB1 TF target genes [Sherman 2010, PMID 20864035]